ARPC4-TTLL3 (Homo sapiens): relations recorded in Comparative Toxicogenomics Database

ARPC4-TTLL3 is affected by all-trans-retinoic acid [PMID 33167477]; bisphenol A [PMID 33376534]; ivermectin [PMID 32959892].